Carnitine Synthesis
Source: PathBank, through Pathway Commons. Organism: Homo sapiens.
Genes (5): ALDH9A1, BBOX1, SETD7, SHMT1, TMLHE
Small molecules (11): (R)-carnitine; 2-oxoglutaric acid; 3-hydroxy-N(6),N(6),N(6)-trimethyl-L-lysine; 4-(trimethylammonio)butanoic acid; 4-trimethylammoniobutanal; L-lysine; N(6),N(6),N(6)-trimethyl-L-lysine; S-adenosyl-L-homocysteine; S-adenosyl-L-methionine; glycine; succinic acid
Pathway Commons derived these pairs by rule from the database's reactions. Any PMIDs belong to those reactions, and may not test the pair.

Network:
- ALDH9A1 catalyses a step that precedes the step catalysed by BBOX1 [PMID 2925663, 6497835, 8645224, 8786138, 9753662, 10702312 and 2 more].
- SHMT1 catalyses a step that precedes the step catalysed by ALDH9A1 [PMID 627563, 2925663, 3110140, 6795186, 8645224, 8786138 and 3 more].
- S-adenosyl-L-methionine is consumed under control of SETD7 [PMID 14765126].
- 3-hydroxy-N(6),N(6),N(6)-trimethyl-L-lysine is consumed under control of SHMT1 [PMID 627563].
- N(6),N(6),N(6)-trimethyl-L-lysine is consumed under control of TMLHE [PMID 627563, 11431483, 11802770].
- L-lysine is consumed under control of SETD7.
- 4-trimethylammoniobutanal is consumed under control of ALDH9A1 [PMID 2925663, 8645224, 8786138, 10702312, 30914451].
- 4-(trimethylammonio)butanoic acid is consumed under control of BBOX1.
- 2-oxoglutaric acid is consumed under control of BBOX1, TMLHE.
- S-adenosyl-L-methionine is used to produce S-adenosyl-L-homocysteine [PMID 1528988, 1594447, 1847521, 1965190, 2001229, 2403362 and 29 more]; N(6),N(6),N(6)-trimethyl-L-lysine.
- 3-hydroxy-N(6),N(6),N(6)-trimethyl-L-lysine is used to produce 4-trimethylammoniobutanal, glycine [PMID 627563].
- N(6),N(6),N(6)-trimethyl-L-lysine is used to produce succinic acid; 3-hydroxy-N(6),N(6),N(6)-trimethyl-L-lysine [PMID 627563, 11431483, 11802770].
- L-lysine is used to produce N(6),N(6),N(6)-trimethyl-L-lysine, S-adenosyl-L-homocysteine.
- 4-trimethylammoniobutanal is used to produce 4-(trimethylammonio)butanoic acid.
- 4-(trimethylammonio)butanoic acid is used to produce (R)-carnitine, succinic acid.
- 2-oxoglutaric acid is used to produce (R)-carnitine, 3-hydroxy-N(6),N(6),N(6)-trimethyl-L-lysine, succinic acid.
- ALDH9A1 controls production of 4-(trimethylammonio)butanoic acid.
- BBOX1 controls production of succinic acid; (R)-carnitine [PMID 9753662].
- SETD7 controls production of S-adenosyl-L-homocysteine [PMID 14765126]; N(6),N(6),N(6)-trimethyl-L-lysine.
- SHMT1 controls production of glycine [PMID 627563, 8505317, 8611185, 9038835]; 4-trimethylammoniobutanal [PMID 627563, 3110140, 6795186, 11802770].
- TMLHE controls production of succinic acid; 3-hydroxy-N(6),N(6),N(6)-trimethyl-L-lysine [PMID 627563, 11431483, 11802770].
- S-adenosyl-L-methionine reacts with L-lysine.
- Each of N(6),N(6),N(6)-trimethyl-L-lysine, 4-(trimethylammonio)butanoic acid reacts with 2-oxoglutaric acid.